Protein: Rhbdf2 (rhomboid 5 homolog 2)
Species: Mus musculus
Database: PhosphoSitePlus regulatory sites
Protein type: Membrane protein, integral; Membrane protein, multi-pass
UniProt: Q80WQ6

Modified sites with a known effect (1):
- S83 phosphorylation: PGFRRQAsLSQSIRK | function: molecular association, regulation | note: recruitment- co-immunoprecipitation with 14-3-3 proteins; impaired TACE shedding on the cell surface | PMID 29045841
